acetoin biosynthesis
Organism: Saccharomyces cerevisiae S288C
Type: Gene Ontology causal activity model
Gene products: BDH1, CPX-3034

Activities:
1. acetolactate synthase activity, enabled by CPX-3034 [automatically integrated combinatorial: GO_REF:0000123]
   pyruvate + hydron => carbon dioxide + (2S)-2-hydroxy-2-methyl-3-oxobutanoate [GO_REF:0000123]
   occurs in: cytosol [GO_REF:0000123]
   part of: acetoin biosynthetic process [GO_REF:0000123]
   provides input for step 2 (molecular event) [automatically integrated combinatorial: GO_REF:0000123]
2. 
   chemical entity + hydron + (2S)-2-hydroxy-2-methyl-3-oxobutanoate => carbon dioxide + butane-2,3-dione + chemical entity [GO_REF:0000123]
   occurs in: cytosol [GO_REF:0000123]
   part of: acetoin biosynthetic process [GO_REF:0000123]
   provides input for step 3 (BDH1 (R,R)-butanediol dehydrogenase activity) [automatically integrated combinatorial: GO_REF:0000123]
3. (R,R)-butanediol dehydrogenase activity, enabled by BDH1 [automatically integrated combinatorial: GO_REF:0000123]
   hydron + butane-2,3-dione + NADH(2-) => acetoin + NAD(1-) [GO_REF:0000123]
   occurs in: cytosol [GO_REF:0000123]
   part of: acetoin biosynthetic process [GO_REF:0000123]